# Hydroperoxyoctadecatrienoates

SwissLipids class SLM:000508843.
Parent class: Octadecanoid derivatives
ChEBI: CHEBI:133558
Lipid structures in the class: 7